Organism: Phycomyces blakesleeanus

Sub-pathway: L-tryptophan from chorismate
Step 1 of 5: Multifunctional tryptophan biosynthesis protein, gene trp1, UniProt P20409, EC 4.1.3.27, 4.1.1.48, 5.3.1.24
  N-(5-phospho-beta-D-ribosyl)anthranilate = 1-(2-carboxyphenylamino)-1-deoxy-D-ribulose 5-phosphate [RHEA:21540]
  1-(2-carboxyphenylamino)-1-deoxy-D-ribulose 5-phosphate + H(+) = (1S,2R)-1-C-(indol-3-yl)glycerol 3-phosphate + CO2 + H2O [RHEA:23476]
  chorismate + L-glutamine = anthranilate + pyruvate + L-glutamate + H(+) [RHEA:21732]
  Function: Trifunctional enzyme bearing the Gln amidotransferase (GATase) domain of anthranilate synthase, indole-glycerolphosphate synthase, and phosphoribosylanthranilate isomerase activities.
Step 3 of 5: Multifunctional tryptophan biosynthesis protein, gene trp1, UniProt P20409, EC 4.1.3.27, 4.1.1.48, 5.3.1.24
  N-(5-phospho-beta-D-ribosyl)anthranilate = 1-(2-carboxyphenylamino)-1-deoxy-D-ribulose 5-phosphate [RHEA:21540]
  1-(2-carboxyphenylamino)-1-deoxy-D-ribulose 5-phosphate + H(+) = (1S,2R)-1-C-(indol-3-yl)glycerol 3-phosphate + CO2 + H2O [RHEA:23476]
  chorismate + L-glutamine = anthranilate + pyruvate + L-glutamate + H(+) [RHEA:21732]
  Function: Trifunctional enzyme bearing the Gln amidotransferase (GATase) domain of anthranilate synthase, indole-glycerolphosphate synthase, and phosphoribosylanthranilate isomerase activities.
Step 4 of 5: Multifunctional tryptophan biosynthesis protein, gene trp1, UniProt P20409, EC 4.1.3.27, 4.1.1.48, 5.3.1.24
  N-(5-phospho-beta-D-ribosyl)anthranilate = 1-(2-carboxyphenylamino)-1-deoxy-D-ribulose 5-phosphate [RHEA:21540]
  1-(2-carboxyphenylamino)-1-deoxy-D-ribulose 5-phosphate + H(+) = (1S,2R)-1-C-(indol-3-yl)glycerol 3-phosphate + CO2 + H2O [RHEA:23476]
  chorismate + L-glutamine = anthranilate + pyruvate + L-glutamate + H(+) [RHEA:21732]

Pathway: L-tryptophan biosynthesis (amino-acid biosynthesis) in Phycomyces blakesleeanus.
